MNXR161807: Phospholipid: diacylglycerol acyltransferase (18:1(9Z)/16:1(9Z)/16:1(9Z))

Reaction: 1-18:0-2-lysophosphatidylcholine + Triacylglycerol (18:1(9Z)/16:1(9Z)/16:1(9Z)) = Phosphatidylcholine(18:0/16:1(9Z)) + 1,2-Diacyl-sn-glycerol (1-(9Z)-octadecenoyl,2-(9Z)-hexadecenoyl, 18:1(9Z)/16:1(9Z))
Not balanced or not checked.
Compounds:
- 1-18:0-2-lysophosphatidylcholine (MNXM1091651; biggM:1agpc180)
- Triacylglycerol (18:1(9Z)/16:1(9Z)/16:1(9Z)) (MNXM1094216; biggM:tag1819Z1619Z1619Z)
- Phosphatidylcholine(18:0/16:1(9Z)) (MNXM1093750; biggM:pc1801619Z)
- 1,2-Diacyl-sn-glycerol (1-(9Z)-octadecenoyl,2-(9Z)-hexadecenoyl, 18:1(9Z)/16:1(9Z)) (MNXM147343; biggM:12dgr1819Z1619Z)

The same reaction in each source database:
- BiGG PLDAGAT_OLE_HDE_HDE_PC_4_c (Phospholipid: diacylglycerol acyltransferase (18:1(9Z)/16:1(9Z)/16:1(9Z))): 1-18:0-2-lysophosphatidylcholine + Triacylglycerol (18:1(9Z)/16:1(9Z)/16:1(9Z)) = 1,2-Diacyl-sn-glycerol (1-(9Z)-octadecenoyl,2-(9Z)-hexadecenoyl, 18:1(9Z)/16:1(9Z)) + Phosphatidylcholine(18:0/16:1(9Z))
